Curated chemical-gene interactions, Comparative Toxicogenomics Database
Organism: Homo sapiens

The compound results in decreased expression of mRNA:
- ACKR3, ADORA2A, AMIGO2, BCL2A1, BST2, CCL20, CLGN, COXFA4L2, CXCL1, CXCL2, CXCL3, CXCL8, CXCR4, GBP1, GSDME, HERC5, HERC6, HILPDA, HSD11B1, IFI27, IFI35, IFI44, IFI44L, IFI6, IFIH1, IFIT1, IFIT3, IL1RN, IL23A, IL6, IRF7, ISG15, ISG20, LAMB3, LY6E, MARCKS, MET, MMP10, MX1, NMB, NR4A3, OAS1, OASL, PHGDH, PLPP3, PTGS2, RGS4, RIGI, RIPK2, RNF19B, RSAD2, SLC7A11, SMS, SOD2, STAT1, TLR2, TNFAIP2 (PMID 19192274)

The compound results in increased expression of mRNA:
- ANTXR1, AOX1, CCN1, CCN5, COL1A1, COLEC12, DDX10, EFEMP1, ENPP2, ENTPD3, FBLN1, FGF7, GPM6B, LXN, MXRA5, OLFML2B, PPP4R2, RARRES1, SPON1, STS, THBS1, THBS2, TXNIP (PMID 19192274)

The compound results in decreased expression of protein:
- CCL20, CXCL8, IL6 (PMID 19192274)

The compound results in decreased activity of protein:
- DIO1 (PMID 34662569)

The compound affects the localization of protein:
- FBL (PMID 10942594)

Interactions in context:
- [the compound co-treated with mercury nitrate analog] results in increased expression of IL10 protein (PMID 11824965)
- the compound inhibits the reaction [[IL1B protein results in increased expression of NOS2 protein] which results in increased chemical synthesis of Nitric Oxide] (PMID 16393772)
- the compound inhibits the reaction [IL1B protein results in increased expression of PTGES] (PMID 25314295)
- [the compound co-treated with mercury nitrate analog] results in increased expression of IL6 protein (PMID 11824965)

Effects on cell and tissue processes:
- the compound results in increased positive regulation of cell death, in Synovial Membrane, Fibroblasts, Cell Line (PMID 19192274)
- the compound results in decreased prostaglandin production involved in inflammatory response, in Cartilage, Articular, Chondrocytes, Cells, Cultured (PMID 25314295)
- [the compound results in decreased prostaglandin production involved in inflammatory response] which results in decreased abundance of Dinoprostone, in Cartilage, Articular, Chondrocytes, Cells, Cultured (PMID 25314295)

Compound: Gold Sodium Thiomalate (MeSH D006052)
